SB 203580 (part 2 of 6)
Homo sapiens, Comparative Toxicogenomics Database, MeSH C093642

- SB 203580 inhibits the reaction [Furazolidone results in increased expression of CCND1 protein] (PMID 23112108)
- SB 203580 inhibits the reaction [Lapatinib inhibits the reaction [sodium arsenite results in increased expression of CCND1 protein]] (PMID 32890875)
- SB 203580 inhibits the reaction [TGFB1 protein results in decreased expression of CCND1 protein] (PMID 21712382)
- SB 203580 inhibits the reaction [Furazolidone results in increased expression of CCND3 mRNA] (PMID 23112108)
- SB 203580 inhibits the reaction [Furazolidone results in increased expression of CCND3 protein] (PMID 23112108)
- SB 203580 inhibits the reaction [Silicon Dioxide results in increased expression of CCR2 protein] (PMID 26163174)
- SB 203580 inhibits the reaction [Gefitinib promotes the reaction [Arsenic Trioxide results in increased expression of CD14 protein]] (PMID 20226526)
- SB 203580 inhibits the reaction [Lipopolysaccharides results in increased expression of CD14 protein] (PMID 18180316)
- SB 203580 inhibits the reaction [N-Formylmethionine Leucyl-Phenylalanine results in increased cleavage of CD38 protein] (PMID 15494208)
- SB 203580 inhibits the reaction [Mustard Gas promotes the reaction [N-Formylmethionine Leucyl-Phenylalanine results in increased expression of CD63 protein]] (PMID 22036725)
- SB 203580 inhibits the reaction [Lipopolysaccharides results in increased expression of CD83 protein] (PMID 17698565)
- SB 203580 inhibits the reaction [Poly I-C results in increased expression of CD83 protein] (PMID 17698565)
- SB 203580 inhibits the reaction [Zymosan results in increased expression of CD83 protein] (PMID 17698565)
- SB 203580 inhibits the reaction [1,10-phenanthroline results in increased expression of CD86 mRNA] (PMID 19641517)
- SB 203580 inhibits the reaction [Lipopolysaccharides results in increased expression of CD86 protein] (PMID 17698565)
- SB 203580 inhibits the reaction [Poly I-C results in increased expression of CD86 protein] (PMID 17698565)
- SB 203580 inhibits the reaction [Zymosan results in increased expression of CD86 protein] (PMID 17698565)
- SB 203580 inhibits the reaction [ochratoxin A results in decreased expression of CDC25C protein] (PMID 22230261)
- SB 203580 inhibits the reaction [ochratoxin A results in decreased expression of CDC25C protein modified form] (PMID 22230261)
- SB 203580 inhibits the reaction [Arsenic Trioxide results in increased expression of CDC6 protein] (PMID 20862710)
- SB 203580 inhibits the reaction [[sodium arsenite results in increased abundance of Arsenic] which results in decreased expression of CDH1 mRNA] (PMID 33396024)
- SB 203580 inhibits the reaction [[sodium arsenite results in increased abundance of Arsenic] which results in decreased expression of CDH1 protein] (PMID 33396024)
- SB 203580 inhibits the reaction [TGFB1 protein results in decreased expression of CDH1 protein] (PMID 28694203)
- SB 203580 inhibits the reaction [Varenicline results in decreased expression of CDH5] (PMID 28842382)
- SB 203580 inhibits the reaction [baicalein results in decreased phosphorylation of CDK1 protein] (PMID 18025287)
- SB 203580 inhibits the reaction [ochratoxin A results in decreased expression of CDK1 protein] (PMID 22230261)
- SB 203580 inhibits the reaction [ochratoxin A results in decreased expression of CDK1 protein modified form] (PMID 22230261)
- SB 203580 inhibits the reaction [Furazolidone results in increased expression of CDK6 mRNA] (PMID 23112108)
- SB 203580 inhibits the reaction [Furazolidone results in increased expression of CDK6 protein] (PMID 23112108)
- SB 203580 inhibits the reaction [Cadmium results in increased expression of CDKN1A protein] (PMID 14647439)
- SB 203580 inhibits the reaction [Hemin results in increased expression of CDKN1A protein] (PMID 14647439)
- SB 203580 inhibits the reaction [[sodium arsenite co-treated with Vitamin K 3] results in increased expression of CDKN1A protein] (PMID 19082730)
- SB 203580 inhibits the reaction [sodium arsenite results in increased expression of CDKN1A protein] (PMID 15734884)
- SB 203580 inhibits the reaction [[sodium arsenite co-treated with Vitamin K 3] results in increased expression of CDKN1B protein] (PMID 19082730)
- SB 203580 inhibits the reaction [Arsenic Trioxide results in increased expression of CDKN2A protein] (PMID 31734849)
- SB 203580 inhibits the reaction [Glucose results in increased localization of and results in increased activity of CEBPA protein] (PMID 24376792)
- SB 203580 inhibits the reaction [Glucose results in increased localization of and results in increased activity of CEBPB protein] (PMID 24376792)
- SB 203580 inhibits the reaction [IFNG protein results in increased phosphorylation of CEBPB protein] (PMID 16355272)
- SB 203580 inhibits the reaction [Glucose results in increased localization of and results in increased activity of CEBPD protein] (PMID 24376792)
- SB 203580 inhibits the reaction [Lipopolysaccharides results in decreased expression of CES1 mRNA] (PMID 21237253)
- SB 203580 inhibits the reaction [Lipopolysaccharides results in decreased expression of CES2 mRNA] (PMID 21237253)
- SB 203580 inhibits the reaction [TGFB1 protein results in increased expression of CNN1 protein] (PMID 21712382)
- SB 203580 inhibits the reaction [Oxygen deficiency results in increased expression of COL18A1 mRNA] (PMID 13679210)
- SB 203580 inhibits the reaction [TGFB2 protein results in increased expression of COL1A1 mRNA] (PMID 18253093)
- SB 203580 inhibits the reaction [Anisomycin results in increased phosphorylation of CREB1 protein] (PMID 12660819)
- SB 203580 inhibits the reaction [Cannabidiol results in increased phosphorylation of CREB1 protein] (PMID 28601556)
- SB 203580 inhibits the reaction [Formaldehyde results in increased phosphorylation of CREB1 protein] (PMID 22138297)
- SB 203580 inhibits the reaction [sodium arsenite results in increased phosphorylation of CREB1 protein] (PMID 12660819)
- SB 203580 inhibits the reaction [o,p'-DDT results in increased activity of CREBBP protein] (PMID 22609851)
- SB 203580 inhibits the reaction [2,2',4,4'-tetrabromodiphenyl ether results in increased expression of CRH mRNA] (PMID 28189027)
- SB 203580 inhibits the reaction [[IL1B protein co-treated with IL6 protein] results in increased expression of and results in increased secretion of CRP protein] (PMID 17388968)
- SB 203580 inhibits the reaction [Particulate Matter results in increased secretion of CSF2 protein] (PMID 10645887)
- SB 203580 inhibits the reaction [Vehicle Emissions results in increased secretion of CSF2 protein] (PMID 10645887)
- SB 203580 inhibits the reaction [DEFA1 protein results in decreased phosphorylation of and results in increased activity of CTNNB1 protein] (PMID 19814765)
- SB 203580 inhibits the reaction [DEFA2 protein results in decreased phosphorylation of and results in increased activity of CTNNB1 protein] (PMID 19814765)
- SB 203580 inhibits the reaction [Glucose results in increased expression of CX3CL1 mRNA] (PMID 19132243)
- SB 203580 inhibits the reaction [Glucose results in increased expression of CX3CL1 protein] (PMID 19132243)
- SB 203580 inhibits the reaction [nickel monoxide results in increased expression of CXCL1 protein] (PMID 35006638)
- SB 203580 inhibits the reaction [nickel monoxide results in increased expression of CXCL2 protein] (PMID 35006638)
- SB 203580 affects the reaction [4,4'-diphenylmethane diisocyanate results in increased secretion of CXCL8 protein] (PMID 18494145)
- SB 203580 affects the reaction [4-phenylenediamine results in increased secretion of CXCL8 protein] (PMID 18494145)
- SB 203580 affects the reaction [ammonium hexachloroplatinate results in increased secretion of CXCL8 protein] (PMID 18494145)
- SB 203580 affects the reaction [cinnamaldehyde results in increased secretion of CXCL8 protein] (PMID 18494145)
- SB 203580 affects the reaction [Dinitrochlorobenzene results in increased secretion of CXCL8 protein] (PMID 18494145)
- SB 203580 affects the reaction [IL1B results in increased expression of CXCL8 protein] (PMID 19626664)
- SB 203580 affects the reaction [nickel sulfate results in increased secretion of CXCL8 protein] (PMID 18494145)
- SB 203580 affects the reaction [Penicillin G results in increased secretion of CXCL8 protein] (PMID 18494145)
- SB 203580 affects the reaction [Thiram results in increased secretion of CXCL8 protein] (PMID 18494145)
- SB 203580 inhibits the reaction [Acids results in increased expression of CXCL8 mRNA] (PMID 19074641)
- SB 203580 inhibits the reaction [Acids results in increased secretion of CXCL8 protein] (PMID 19074641)
- SB 203580 inhibits the reaction [Acrolein results in increased secretion of CXCL8 protein] (PMID 11504702)
- SB 203580 inhibits the reaction [Arsenic Trioxide promotes the reaction [lipopolysaccharide, E coli O55-B5 results in increased secretion of CXCL8 protein]] (PMID 21777978)
- SB 203580 inhibits the reaction [Benzene results in increased expression of CXCL8 mRNA] (PMID 11306435)
- SB 203580 inhibits the reaction [Benzo(a)pyrene results in increased expression of CXCL8 mRNA] (PMID 11306435)
- SB 203580 inhibits the reaction [[Cadmium Chloride results in increased abundance of Cadmium] which results in increased expression of CXCL8 mRNA] (PMID 30478740)
- SB 203580 inhibits the reaction [Cadmium Chloride results in increased expression of CXCL8 mRNA] (PMID 28288823)
- SB 203580 inhibits the reaction [Cadmium Chloride results in increased secretion of CXCL8 protein] (PMID 28288823)
- SB 203580 inhibits the reaction [cadmium sulfate results in increased secretion of CXCL8 protein] (PMID 22094458)
- SB 203580 inhibits the reaction [Capecitabine results in increased secretion of CXCL8 protein] (PMID 35147423)
- SB 203580 inhibits the reaction [cobaltous chloride results in increased expression of CXCL8 mRNA] (PMID 17082639)
- SB 203580 inhibits the reaction [cobaltous chloride results in increased secretion of CXCL8 protein] (PMID 17082639)
- SB 203580 inhibits the reaction [deoxynivalenol results in increased expression of CXCL8 mRNA] (PMID 16364386)
- SB 203580 inhibits the reaction [deoxynivalenol results in increased expression of CXCL8 protein] (PMID 16364386, 18308354)
- SB 203580 inhibits the reaction [deoxynivalenol results in increased secretion of CXCL8 protein] (PMID 20633634, 37315771)
- SB 203580 inhibits the reaction [Dermatophagoides pteronyssinus antigen p 1 results in increased secretion of CXCL8 protein] (PMID 10919993)
- SB 203580 inhibits the reaction [Diclofenac analog results in increased expression of CXCL8 mRNA] (PMID 24104198)
- SB 203580 inhibits the reaction [Dinitrochlorobenzene results in increased expression of CXCL8 mRNA] (PMID 21969073)
- SB 203580 inhibits the reaction [doxifluridine results in increased expression of CXCL8 mRNA] (PMID 35147423)
- SB 203580 inhibits the reaction [EDN1 protein results in increased expression of CXCL8 mRNA] (PMID 18457675)
- SB 203580 inhibits the reaction [ERBB2 protein promotes the reaction [[sodium arsenite results in increased abundance of Arsenic] which results in increased expression of CXCL8 mRNA]] (PMID 33396024)
- SB 203580 inhibits the reaction [ERBB2 protein promotes the reaction [[sodium arsenite results in increased abundance of Arsenic] which results in increased secretion of CXCL8 protein]] (PMID 33396024)
- SB 203580 inhibits the reaction [Etoposide results in increased expression of CXCL8 protein] (PMID 10540334)
- SB 203580 inhibits the reaction [Fluorouracil results in increased expression of CXCL8 mRNA] (PMID 35147423)
- SB 203580 inhibits the reaction [Fluorouracil results in increased secretion of CXCL8 protein] (PMID 35147423)
- SB 203580 inhibits the reaction [hexabromocyclododecane results in increased expression of CXCL8 protein] (PMID 26718265)
- SB 203580 inhibits the reaction [hyperforin results in increased secretion of CXCL8 protein] (PMID 15622447)
- SB 203580 inhibits the reaction [IL17A protein results in increased expression of CXCL8 protein] (PMID 12016129)
- SB 203580 inhibits the reaction [IL1B protein results in increased expression of CXCL8 mRNA] (PMID 27393034)
- SB 203580 inhibits the reaction [IL1B protein results in increased expression of CXCL8 protein] (PMID 27393034)
- SB 203580 inhibits the reaction [IL1B protein results in increased secretion of CXCL8 protein] (PMID 21453744)
- SB 203580 inhibits the reaction [isoeugenol results in increased expression of CXCL8 mRNA] (PMID 21969073)
- SB 203580 inhibits the reaction [lipopolysaccharide, E coli O55-B5 results in increased secretion of CXCL8 protein] (PMID 21777978)
- SB 203580 inhibits the reaction [Lipopolysaccharides results in increased expression of CXCL8 mRNA] (PMID 11527995, 26862037)
- SB 203580 inhibits the reaction [Lipopolysaccharides results in increased expression of CXCL8 protein] (PMID 20307528, 26862037, 28629242)
- SB 203580 inhibits the reaction [Lipopolysaccharides results in increased secretion of CXCL8 protein] (PMID 12734376, 25915936)
- SB 203580 inhibits the reaction [Methotrexate results in increased secretion of CXCL8 protein] (PMID 19100307)
- SB 203580 inhibits the reaction [Mustard Gas results in increased expression of CXCL8 protein] (PMID 15251176, 20143454)
- SB 203580 inhibits the reaction [Mustard Gas results in increased secretion of CXCL8 protein] (PMID 22036725)
- SB 203580 inhibits the reaction [[nickel sulfate co-treated with Dinoprostone] results in increased secretion of CXCL8 protein] (PMID 23526216)
- SB 203580 inhibits the reaction [Nicotine results in increased expression of CXCL8 mRNA] (PMID 34890707)
- SB 203580 inhibits the reaction [Nicotine results in increased secretion of CXCL8 protein] (PMID 34890707)
- SB 203580 inhibits the reaction [Particulate Matter analog results in increased secretion of CXCL8 protein] (PMID 10919993)
- SB 203580 inhibits the reaction [Particulate Matter results in increased expression of CXCL8 mRNA] (PMID 29979839)
- SB 203580 inhibits the reaction [Particulate Matter results in increased expression of CXCL8 protein] (PMID 16076765)
- SB 203580 inhibits the reaction [Particulate Matter results in increased secretion of CXCL8 protein] (PMID 27295300, 27988394)
- SB 203580 inhibits the reaction [pentabromodiphenyl ether results in increased expression of CXCL8 protein] (PMID 24184330)
- SB 203580 inhibits the reaction [Poly I-C results in increased secretion of CXCL8 protein] (PMID 20932985)
- SB 203580 inhibits the reaction [Smoke results in increased secretion of CXCL8 protein] (PMID 23670201)
- SB 203580 inhibits the reaction [[sodium arsenite results in increased abundance of Arsenic] which results in increased expression of CXCL8 mRNA] (PMID 33396024)
- SB 203580 inhibits the reaction [[sodium arsenite results in increased abundance of Arsenic] which results in increased secretion of CXCL8 protein] (PMID 33396024)
- SB 203580 inhibits the reaction [SSB protein results in increased secretion of CXCL8 protein] (PMID 25915936)
- SB 203580 inhibits the reaction [T-2 Toxin promotes the reaction [IL1B protein results in increased secretion of CXCL8 protein]] (PMID 21453744)
- SB 203580 inhibits the reaction [[Tetradecanoylphorbol Acetate co-treated with Calcimycin] results in increased expression of CXCL8 mRNA] (PMID 23535185)
- SB 203580 inhibits the reaction [Tetradecanoylphorbol Acetate results in increased expression of CXCL8 mRNA] (PMID 16091123)
- SB 203580 inhibits the reaction [Tobacco Smoke Pollution results in increased secretion of CXCL8 protein] (PMID 22048642)
- SB 203580 inhibits the reaction [Vehicle Emissions analog results in increased secretion of CXCL8 protein] (PMID 10919993)
- SB 203580 inhibits the reaction [Vehicle Emissions results in increased expression of CXCL8 mRNA] (PMID 11306435)
- SB 203580 inhibits the reaction [Vehicle Emissions results in increased expression of CXCL8 protein] (PMID 16076765)
- SB 203580 inhibits the reaction [Vehicle Emissions results in increased secretion of CXCL8 protein] (PMID 27295300)
- SB 203580 promotes the reaction [2-(2-amino-3-methoxyphenyl)-4H-1-benzopyran-4-one inhibits the reaction [Particulate Matter analog results in decreased secretion of CXCL8 protein]] (PMID 10919993)
- SB 203580 promotes the reaction [2-(2-amino-3-methoxyphenyl)-4H-1-benzopyran-4-one inhibits the reaction [Vehicle Emissions analog results in decreased secretion of CXCL8 protein]] (PMID 10919993)
- SB 203580 inhibits the reaction [Lipopolysaccharides results in decreased expression of CXCR2 protein] (PMID 10950785)
- SB 203580 inhibits the reaction [4-vinyl-2,6-dimethoxyphenol results in increased expression of CYCS protein] (PMID 30653946)
- SB 203580 inhibits the reaction [Nicotine results in increased expression of CYP1A1 mRNA] (PMID 34171359)
- SB 203580 inhibits the reaction [IFNG protein results in increased expression of CYP27B1 mRNA] (PMID 16355272)
- SB 203580 promotes the reaction [Arachidonic Acid promotes the reaction [CYP2E1 protein results in increased expression of KLF6 mRNA]] (PMID 22486562)
- SB 203580 promotes the reaction [CYP2E1 protein results in increased expression of KLF6 mRNA] (PMID 22486562)
- SB 203580 inhibits the reaction [Cannabidiol results in increased expression of DCT mRNA] (PMID 28601556)
- SB 203580 inhibits the reaction [baicalein-7-O-diglucoside results in increased expression of DDIT3 protein] (PMID 26253462)
- SB 203580 inhibits the reaction [honokiol results in increased expression of DDIT3 protein] (PMID 33550458)
- SB 203580 inhibits the reaction [Indomethacin results in increased expression of DDIT3 protein] (PMID 17341418)
- SB 203580 inhibits the reaction [DEFA1 protein results in increased phosphorylation of GSK3B protein] (PMID 19814765)
- SB 203580 inhibits the reaction [DEFA2 protein results in increased phosphorylation of GSK3B protein] (PMID 19814765)
- SB 203580 inhibits the reaction [Asbestos, Crocidolite results in increased expression of DUSP6 mRNA] (PMID 18314537)
- SB 203580 inhibits the reaction [cobaltous chloride results in increased secretion of EDN1 protein] (PMID 27297870)
- SB 203580 inhibits the reaction [EDN1 protein results in increased expression of EDN1 mRNA] (PMID 18457675, 18457675)
- SB 203580 inhibits the reaction [EDN1 protein results in increased expression of IL6 mRNA] (PMID 18457675)
- SB 203580 inhibits the reaction [EDN1 protein results in increased expression of PTGS2 mRNA] (PMID 18457675)
- SB 203580 inhibits the reaction [EDN1 protein results in increased expression of VCAM1 mRNA] (PMID 18457675)
- SB 203580 inhibits the reaction [Glucose results in increased expression of EDN1 mRNA] (PMID 24376792)
- SB 203580 inhibits the reaction [EGF protein results in increased secretion of MUC5AC protein] (PMID 22766066)
- SB 203580 inhibits the reaction [Fluorouracil results in increased expression of EGR1 mRNA] (PMID 18757417)
- SB 203580 inhibits the reaction [Fluorouracil results in increased expression of EGR1 protein] (PMID 18757417)
- SB 203580 promotes the reaction [3,4-dihydroxyphenylethanol results in increased expression of EGR1 mRNA] (PMID 12482581)
- SB 203580 promotes the reaction [pyrrolidine dithiocarbamic acid results in increased expression of EGR1 mRNA] (PMID 12482581)
- SB 203580 promotes the reaction [Resveratrol results in increased expression of EGR1 mRNA] (PMID 12482581)
- [2-(2-amino-3-methoxyphenyl)-4H-1-benzopyran-4-one co-treated with SB 203580] inhibits the reaction [Tetradecanoylphorbol Acetate results in increased phosphorylation of EIF4E protein] (PMID 12781867)
- 2-(2-amino-3-methoxyphenyl)-4H-1-benzopyran-4-one promotes the reaction [SB 203580 inhibits the reaction [Tetradecanoylphorbol Acetate results in increased phosphorylation of EIF4E protein]] (PMID 9545260)
- MAPK14 protein mutant form inhibits the reaction [SB 203580 inhibits the reaction [arsenite results in increased phosphorylation of EIF4E protein]] (PMID 12781867)
- SB 203580 inhibits the reaction [Anisomycin results in increased phosphorylation of EIF4E protein] (PMID 9545260)
- SB 203580 inhibits the reaction [arsenite results in increased phosphorylation of EIF4E protein] (PMID 12781867, 9545260)
- SB 203580 inhibits the reaction [Tetradecanoylphorbol Acetate results in increased phosphorylation of EIF4E protein] (PMID 9545260)
- SB 203580 inhibits the reaction [TNF protein results in increased phosphorylation of EIF4E protein] (PMID 9545260)
- SB 203580 promotes the reaction [2-(2-amino-3-methoxyphenyl)-4H-1-benzopyran-4-one inhibits the reaction [Tetradecanoylphorbol Acetate results in increased phosphorylation of EIF4E protein]] (PMID 9545260)
- [2-(2-amino-3-methoxyphenyl)-4H-1-benzopyran-4-one co-treated with SB 203580] inhibits the reaction [Tetradecanoylphorbol Acetate results in increased phosphorylation of EIF4G1 protein] (PMID 12781867)
- [SB 203580 co-treated with 2-(2-amino-3-methoxyphenyl)-4H-1-benzopyran-4-one] inhibits the reaction [sodium arsenite results in increased phosphorylation of ELK1 protein] (PMID 12660819)
- SB 203580 inhibits the reaction [IL1B protein results in increased phosphorylation of ELK1 protein] (PMID 10903806)
- SB 203580 inhibits the reaction [sodium arsenite results in increased phosphorylation of ELK1 protein] (PMID 21642427)
- SB 203580 inhibits the reaction [tanshinone results in decreased expression of ERCC1 mRNA] (PMID 21165580)
- [SB 203580 co-treated with naringenin] results in increased degradation of ESR1 protein (PMID 24586459)
- SB 203580 inhibits the reaction [[ESR1 protein results in increased susceptibility to Quercetin] which results in increased cleavage of PARP1 protein] (PMID 19194971)
- SB 203580 promotes the reaction [Estradiol results in increased degradation of ESR1 protein] (PMID 24586459)
- SB 203580 inhibits the reaction [[ESR2 protein results in increased susceptibility to Estradiol] which results in increased cleavage of PARP1 protein] (PMID 21732360)
- SB 203580 inhibits the reaction [[ESR2 protein results in increased susceptibility to Quercetin] which results in increased cleavage of PARP1 protein] (PMID 21732360)
- SB 203580 inhibits the reaction [benz(a)anthracene results in increased expression of ETS1 mRNA] (PMID 21635667)
- SB 203580 inhibits the reaction [benzo(k)fluoranthene results in increased expression of ETS1 mRNA] (PMID 21635667)
- SB 203580 inhibits the reaction [indeno(1,2,3-cd)pyrene results in increased expression of ETS1 mRNA] (PMID 21635667)
- SB 203580 inhibits the reaction [cyanoginosin LR results in increased phosphorylation of EZR protein] (PMID 24677693)
- SB 203580 inhibits the reaction [Poly I-C results in decreased expression of F11R protein] (PMID 20932985)
- SB 203580 inhibits the reaction [Asbestos, Crocidolite results in increased expression of F3 mRNA] (PMID 15371228)
- SB 203580 inhibits the reaction [Histamine results in increased expression of F3] (PMID 16009787)
- SB 203580 inhibits the reaction [IL1B protein results in increased expression of F3 protein] (PMID 27556861)
- SB 203580 inhibits the reaction [indoleacetic acid results in increased expression of F3 mRNA] (PMID 30324315)
- SB 203580 inhibits the reaction [indoleacetic acid results in increased expression of F3 protein] (PMID 30324315)
- SB 203580 inhibits the reaction [TNF protein results in increased expression of F3 mRNA] (PMID 20118172)
- SB 203580 inhibits the reaction [S-allylcysteine promotes the reaction [FAS protein binds to FADD protein]] (PMID 31067004)
- SB 203580 inhibits the reaction [Ouabain inhibits the reaction [Mitomycin results in increased expression of and affects the ubiquitination of FANCD2 protein]] (PMID 24124520)
- SB 203580 inhibits the reaction [S-allylcysteine promotes the reaction [FAS protein binds to FASLG protein]] (PMID 31067004)
- SB 203580 affects the reaction [Temozolomide results in increased expression of FASLG mRNA] (PMID 26418950)
- SB 203580 promotes the reaction [Emodin results in increased expression of FASLG protein] (PMID 27032576)
- SB 203580 promotes the reaction [Resveratrol results in increased cleavage of FASLG protein] (PMID 22644961)
- SB 203580 inhibits the reaction [FGF2 protein results in increased phosphorylation of MAPK14 protein] (PMID 15631803)
- SB 203580 inhibits the reaction [FGF2 protein results in increased phosphorylation of RB1 protein] (PMID 15249425)
- SB 203580 inhibits the reaction [Sodium Chloride results in increased expression of FGF2 mRNA] (PMID 26800359)
- SB 203580 inhibits the reaction [Cadmium Chloride results in increased phosphorylation of and results in increased expression of FOS protein] (PMID 21219922)
- SB 203580 inhibits the reaction [IL1B protein results in increased expression of FOS mRNA] (PMID 18982426)
- SB 203580 inhibits the reaction [IL1B protein results in increased phosphorylation of FOS protein] (PMID 27393034)
- SB 203580 inhibits the reaction [Nicotine results in increased phosphorylation of FOS protein] (PMID 34171359)
- SB 203580 inhibits the reaction [TNF protein results in increased expression of FOS mRNA] (PMID 15322261)
